FGL2 (Homo sapiens): relations recorded in Comparative Toxicogenomics Database
Pathway Commons computed the links between genes from records about chemicals. Many just mean that two genes share a chemical or a treatment in the cited papers.

FGL2 has its expression controlled by IFNA1 [PMID 20370541]; IFNA13 [PMID 20370541].
FGL2 is affected by 1-chloro-2,4-dinitrobenzene [PMID 17374397]; 17beta-estradiol [PMID 17404688, 25878060]; 2,2',5,5'-tetrachlorobiphenyl [PMID 36804509]; 2,3,7,8-tetrachlorodibenzodioxine [PMID 11007951]; 2-palmitoylglycerol [PMID 37199045]; 4-(ethoxymethylene)-2-phenyloxazol-5-one [PMID 17374397]; Arsenic [PMID 24525453]; Arsenic Trioxide [PMID 19128835]; CGP 52608 [PMID 28238834]; Dasatinib [PMID 20579391]; Lactic Acid [PMID 30851411]; N-Nitrosopyrrolidine [PMID 32234424]; O-methyleugenol [PMID 32234424]; S-(1,2-dichlorovinyl)-L-cysteine [PMID 35811015]; all-trans-retinoic acid [PMID 33167477]; asbestos [PMID 17297452]; benzo[a]pyrene [PMID 27901495, 32234424]; benzo[a]pyrene diol epoxide I [PMID 20382639]; benzoates [PMID 29472718]; bisphenol A [PMID 25181051, 27685785]; cycloheximide [PMID 11007951]; doxorubicin [PMID 29803840]; lipopolysaccharide [PMID 35811015]; nickel atom [PMID 23195993, 25583101]; nickel sulfate [PMID 16780908, 17374397].
FGL2 is affected by paracetamol [PMID 26690555]; perfluorooctane-1-sulfonic acid [PMID 27153767]; progesterone [PMID 17404688]; quercetin [PMID 15309432]; zidovudine [PMID 20370541]; zoledronic acid [PMID 24714768].
FGL2 is in a complex with RORA.